Organism: Shigella dysenteriae serotype 1 (strain Sd197)

Sub-pathway: 5-amino-1-(5-phospho-D-ribosyl)imidazole-4-carboxamide from 5-amino-1-(5-phospho-D-ribosyl)imidazole-4-carboxylate
Step 1 of 2: Phosphoribosylaminoimidazole-succinocarboxamide synthase, gene purC (SDY_2664), UniProt Q32D90, EC 6.3.2.6
  5-amino-1-(5-phospho-D-ribosyl)imidazole-4-carboxylate + L-aspartate + ATP = (2S)-2-[5-amino-1-(5-phospho-beta-D-ribosyl)imidazole-4-carboxamido]succinate + ADP + phosphate + 2 H(+) [RHEA:22628]
  Evidence for the pathway: by sequence model

Sub-pathway: 5-formamido-1-(5-phospho-D-ribosyl)imidazole-4-carboxamide from 5-amino-1-(5-phospho-D-ribosyl)imidazole-4-carboxamide (10-formyl THF route)
Step 1 of 1: Bifunctional purine biosynthesis protein PurH, gene purH (SDY_3720), UniProt Q32AH9, EC 2.1.2.3, 3.5.4.10
  (6R)-10-formyltetrahydrofolate + 5-amino-1-(5-phospho-beta-D-ribosyl)imidazole-4-carboxamide = 5-formamido-1-(5-phospho-D-ribosyl)imidazole-4-carboxamide + (6S)-5,6,7,8-tetrahydrofolate [RHEA:22192]
  IMP + H2O = 5-formamido-1-(5-phospho-D-ribosyl)imidazole-4-carboxamide [RHEA:18445]
  Evidence for the pathway: by sequence model

Sub-pathway: IMP from 5-formamido-1-(5-phospho-D-ribosyl)imidazole-4-carboxamide
Step 1 of 1: Bifunctional purine biosynthesis protein PurH, gene purH (SDY_3720), UniProt Q32AH9, EC 2.1.2.3, 3.5.4.10
  (6R)-10-formyltetrahydrofolate + 5-amino-1-(5-phospho-beta-D-ribosyl)imidazole-4-carboxamide = 5-formamido-1-(5-phospho-D-ribosyl)imidazole-4-carboxamide + (6S)-5,6,7,8-tetrahydrofolate [RHEA:22192]
  IMP + H2O = 5-formamido-1-(5-phospho-D-ribosyl)imidazole-4-carboxamide [RHEA:18445]
  Evidence for the pathway: by sequence model

Sub-pathway: N(2)-formyl-N(1)-(5-phospho-D-ribosyl)glycinamide from N(1)-(5-phospho-D-ribosyl)glycinamide (formate route)
Step 1 of 1: Formate-dependent phosphoribosylglycinamide formyltransferase, gene purT (SDY_1135), UniProt Q32HB3, EC 6.3.1.21
  N(1)-(5-phospho-beta-D-ribosyl)glycinamide + formate + ATP => N(2)-formyl-N(1)-(5-phospho-beta-D-ribosyl)glycinamide + ADP + phosphate + H(+) [RHEA:24829]
  Function: Involved in the de novo purine biosynthesis. Catalyzes the transfer of formate to 5-phospho-ribosyl-glycinamide (GAR), producing 5-phospho-ribosyl-N-formylglycinamide (FGAR). Formate is provided by PurU via hydrolysis of 10-formyl-tetrahydrofolate.
  Evidence for the pathway: by sequence model

Sub-pathway: 5-amino-1-(5-phospho-D-ribosyl)imidazole from N(2)-formyl-N(1)-(5-phospho-D-ribosyl)glycinamide
Step 1 of 2: Phosphoribosylformylglycinamidine synthase, gene purL (SDY_2747), UniProt Q32D15, EC 6.3.5.3
  N(2)-formyl-N(1)-(5-phospho-beta-D-ribosyl)glycinamide + L-glutamine + ATP + H2O = 2-formamido-N(1)-(5-O-phospho-beta-D-ribosyl)acetamidine + L-glutamate + ADP + phosphate + H(+) [RHEA:17129]
  Location: Cytoplasm
  Function: Phosphoribosylformylglycinamidine synthase involved in the purines biosynthetic pathway. Catalyzes the ATP-dependent conversion of formylglycinamide ribonucleotide (FGAR) and glutamine to yield formylglycinamidine ribonucleotide (FGAM) and glutamate.
  Evidence for the pathway: by sequence model
Step 2 of 2: Phosphoribosylformylglycinamidine cyclo-ligase, gene purM (SDY_2688), UniProt Q32D69, EC 6.3.3.1
  2-formamido-N(1)-(5-O-phospho-beta-D-ribosyl)acetamidine + ATP = 5-amino-1-(5-phospho-beta-D-ribosyl)imidazole + ADP + phosphate + H(+) [RHEA:23032]
  Location: Cytoplasm
  Evidence for the pathway: by sequence model

Pathway: IMP biosynthesis via de novo pathway (purine metabolism) in Shigella dysenteriae serotype 1 (strain Sd197).
